Regulation of IRF7 activation by enterovirus D68 protein VP3 (Human-enterovirus)
GO-CAM causal activity model. Organism: Homo sapiens, enterovirus D68.
Gene products: IRF7, Q68T42, TARBP2, TBK1, TRAF6

Activities in causal order:
1. protein sequestering activity, enabled by TARBP2 [direct assay: PMID 30927622]
   input: IRF7 [PMID 30927622]
   occurs in: cytoplasm [PMID 17452327]
   part of: negative regulation of cytoplasmic pattern recognition receptor signaling pathway [PMID 30927622]
   removes input for (-) step 3 (TRAF6 ubiquitin protein ligase activity) [direct assay: PMID 30927622]
2. protein sequestering activity, enabled by Q68T42 [direct assay: PMID 37125923]
   input: IRF7 [PMID 37125923]
   occurs in: cytoplasm [PMID 37125923]
   part of: symbiont-mediated suppression of host cytoplasmic pattern recognition receptor signaling pathway [PMID 37125923]
   removes input for (-) step 3 (TRAF6 ubiquitin protein ligase activity) [direct assay: PMID 37125923]
3. ubiquitin protein ligase activity, enabled by TRAF6 [direct assay: PMID 30927622]
   input: IRF7 [PMID 30927622]
   occurs in: cytoplasm [PMID 22851693]
   part of: protein K63-linked ubiquitination (part of cytoplasmic pattern recognition receptor signaling pathway) [PMID 23015697]
   directly positively regulates (+) step 4 (TBK1 protein serine/threonine kinase activity) [direct assay: PMID 30927622]
4. protein serine/threonine kinase activity, enabled by TBK1 [direct assay: PMID 14703513]
   input: IRF7 [PMID 15367631]
   occurs in: cytoplasm [PMID 14703513]
   part of: cytoplasmic pattern recognition receptor signaling pathway [PMID 29441066]
   directly positively regulates (+) step 5 (IRF7 DNA-binding transcription factor activity, RNA polymerase II-specific) [direct assay: PMID 14703513]
5. DNA-binding transcription factor activity, RNA polymerase II-specific, enabled by IRF7 [direct assay: PMID 17404045]
   occurs in: chromatin [PMID 11473119]
   part of: cytoplasmic pattern recognition receptor signaling pathway [PMID 21931555]